TMEM43 S358L mutant enhanced cardiac fibrosis during ARVD development
TMEM43-S358L mutation enhances NF-κB-TGFβ signal cascade in arrhythmogenic right ventricular dysplasia/cardiomyopathy. Guoxing Zheng, et al. Protein Cell. 2019 Feb;10(2):104-119. PMC6340891, Figure 6

TMEM43 S358L mutant enhanced cardiac fibrosis during ARVD development. TMEM43 S358L mutation hyper-activates NF-κB signal, which further induces Tgfβ1 expression and enhances TGFβ signaling pathway. Increasing activation of TGFβ signaling promotes fibrosis during ARVD development

Text mining of the figure suggests these Homo sapiens genes: NFKBIA, TGFB1, TGFB3
